Pathway: UMP biosynthesis via de novo pathway
Organism: Mannheimia succiniciproducens (strain KCTC 0769BP / MBEL55E)

Class: Pyrimidine metabolism

Sub-pathway: orotate from (S)-dihydroorotate (quinone route)
Step 1 of 1: Dihydroorotate dehydrogenase (quinone), gene pyrD (MS1035), UniProt Q65TR8, EC 1.3.5.2
  (S)-dihydroorotate + a quinone = orotate + a quinol [RHEA:30187]
  Cofactors: FMN
  Location: Cell membrane; Peripheral membrane protein
  Evidence for the pathway: by sequence model

Sub-pathway: UMP from orotate
Step 1 of 2: Orotate phosphoribosyltransferase, gene pyrE (MS0251), UniProt Q65W02, EC 2.4.2.10
  orotidine 5'-phosphate + diphosphate = orotate + 5-phospho-alpha-D-ribose 1-diphosphate [RHEA:10380]
  Cofactors: Mg(2+)
  Function: Catalyzes the transfer of a ribosyl phosphate group from 5-phosphoribose 1-diphosphate to orotate, leading to the formation of orotidine monophosphate (OMP).
  Evidence for the pathway: by sequence model
Step 2 of 2: Orotidine 5'-phosphate decarboxylase, gene pyrF (MS1472), UniProt Q65SI1, EC 4.1.1.23
  orotidine 5'-phosphate + H(+) = UMP + CO2 [RHEA:11596]
  Function: Catalyzes the decarboxylation of orotidine 5'-monophosphate (OMP) to uridine 5'-monophosphate (UMP).
  Evidence for the pathway: by sequence model
